Organism: Homo sapiens
Source: DisGeNet, disease

Members (34):
1. AFG3L2, ANO10, ATXN1, ATXN1L, ATXN2, ATXN7, CACNA1A, CACNA1G, CCDC88C, CIC, CWF19L1, ELOVL5, FOXC1, GFI1, GRID2, GRM1, MME, NOP56, PPP2R2B, PRKCG, RBM17, RUBCN, SCYL1, SNX14, SPTBN2, STUB1, SYT14, TDP2, TGM6, TRPC3, TTBK2, UBA5, VWA3B, WWOX

Category: Spinocerebellar Ataxia Type 1